TMBIM6: innate immunity interactions
Curated in InnateDB. Organism: Homo sapiens.

TMBIM6 interacts with CEBPD (physical association; TMBIM6 dna). chromatin immunoprecipitation assay, keratinocyte, breast, PMID 21072181
TMBIM6 interacts with TP63 (physical association; TMBIM6 dna). chromatin immunoprecipitation assay, keratinocyte, breast, PMID 21072181